Curated chemical-gene interactions, Comparative Toxicogenomics Database (part 16 of 21)
Organism: Homo sapiens

- [[sodium arsenite results in increased abundance of Arsenic] co-treated with [manganese chloride results in increased abundance of the compound]] results in decreased expression of SEMA3D mRNA (PMID 39836092)
- [[sodium arsenite results in increased abundance of Arsenic] co-treated with [manganese chloride results in increased abundance of the compound]] results in increased expression of SEMA4C mRNA (PMID 39836092)
- [manganese chloride results in increased abundance of the compound] which results in decreased expression of SEMA5A mRNA (PMID 39836092)
- [[sodium arsenite results in increased abundance of Arsenic] co-treated with [manganese chloride results in increased abundance of the compound]] results in decreased expression of SEMA5A mRNA (PMID 39836092)
- [[sodium arsenite results in increased abundance of Arsenic] co-treated with [manganese chloride results in increased abundance of the compound]] results in decreased expression of SEMA6B mRNA (PMID 39836092)
- [[sodium arsenite results in increased abundance of Arsenic] co-treated with [manganese chloride results in increased abundance of the compound]] results in decreased expression of SENP7 mRNA (PMID 39836092)
- [manganese chloride results in increased abundance of the compound] which results in decreased expression of SEPTIN14P20 mRNA (PMID 39836092)
- [[sodium arsenite results in increased abundance of Arsenic] co-treated with [manganese chloride results in increased abundance of the compound]] results in decreased expression of SEPTIN14P20 mRNA (PMID 39836092)
- [[sodium arsenite results in increased abundance of Arsenic] co-treated with [manganese chloride results in increased abundance of the compound]] results in decreased expression of SERGEF mRNA (PMID 39836092)
- [[sodium arsenite results in increased abundance of Arsenic] co-treated with [manganese chloride results in increased abundance of the compound]] results in increased expression of SERP1 mRNA (PMID 39836092)
- [[sodium arsenite results in increased abundance of Arsenic] co-treated with [manganese chloride results in increased abundance of the compound]] results in decreased expression of SERPINB1 mRNA (PMID 39836092)
- [[sodium arsenite results in increased abundance of Arsenic] co-treated with [manganese chloride results in increased abundance of the compound]] results in decreased expression of SERPINB6 mRNA (PMID 39836092)
- [[sodium arsenite results in increased abundance of Arsenic] co-treated with [manganese chloride results in increased abundance of the compound]] results in increased expression of SERPINB8 mRNA (PMID 39836092)
- [manganese chloride results in increased abundance of the compound] which results in increased expression of SERPINE1 mRNA (PMID 39836092)
- [[sodium arsenite results in increased abundance of Arsenic] co-treated with [manganese chloride results in increased abundance of the compound]] results in increased expression of SERPINE1 mRNA (PMID 39836092)
- [[sodium arsenite results in increased abundance of Arsenic] co-treated with [manganese chloride results in increased abundance of the compound]] results in decreased expression of SERPINF1 mRNA (PMID 39836092)
- [manganese chloride results in increased abundance of the compound] which results in increased expression of SERTAD1 mRNA (PMID 39836092)
- [[sodium arsenite results in increased abundance of Arsenic] co-treated with [manganese chloride results in increased abundance of the compound]] results in increased expression of SERTAD1 mRNA (PMID 39836092)
- [[sodium arsenite results in increased abundance of Arsenic] co-treated with [manganese chloride results in increased abundance of the compound]] results in increased expression of SERTAD2 mRNA (PMID 39836092)
- [manganese chloride results in increased abundance of the compound] which results in increased expression of SESN2 mRNA (PMID 39836092)
- [[sodium arsenite results in increased abundance of Arsenic] co-treated with [manganese chloride results in increased abundance of the compound]] results in increased expression of SESN2 mRNA (PMID 39836092)
- [[sodium arsenite results in increased abundance of Arsenic] co-treated with [manganese chloride results in increased abundance of the compound]] results in decreased expression of SETD4 mRNA (PMID 39836092)
- [manganese chloride results in increased abundance of the compound] which results in increased expression of SETD7 mRNA (PMID 39836092)
- [[sodium arsenite results in increased abundance of Arsenic] co-treated with [manganese chloride results in increased abundance of the compound]] results in increased expression of SETD7 mRNA (PMID 39836092)
- [[sodium arsenite results in increased abundance of Arsenic] co-treated with [manganese chloride results in increased abundance of the compound]] results in increased expression of SETSIP mRNA (PMID 39836092)
- [[sodium arsenite results in increased abundance of Arsenic] co-treated with [manganese chloride results in increased abundance of the compound]] results in increased expression of SF3B1 mRNA (PMID 39836092)
- [[sodium arsenite results in increased abundance of Arsenic] co-treated with [manganese chloride results in increased abundance of the compound]] results in decreased expression of SFI1 mRNA (PMID 39836092)
- [manganese chloride results in increased abundance of the compound] which results in decreased expression of SFMBT2 mRNA (PMID 39836092)
- [[sodium arsenite results in increased abundance of Arsenic] co-treated with [manganese chloride results in increased abundance of the compound]] results in decreased expression of SFMBT2 mRNA (PMID 39836092)
- [[sodium arsenite results in increased abundance of Arsenic] co-treated with [manganese chloride results in increased abundance of the compound]] results in decreased expression of SFPQ mRNA (PMID 39836092)
- [manganese chloride results in increased abundance of the compound] which results in increased expression of SFRP1 mRNA (PMID 39836092)
- [[sodium arsenite results in increased abundance of Arsenic] co-treated with [manganese chloride results in increased abundance of the compound]] results in decreased expression of SFXN2 mRNA (PMID 39836092)
- [[sodium arsenite results in increased abundance of Arsenic] co-treated with [manganese chloride results in increased abundance of the compound]] results in decreased expression of SFXN3 mRNA (PMID 39836092)
- [manganese chloride results in increased abundance of the compound] which results in increased expression of SFXN4 mRNA (PMID 39836092)
- [[sodium arsenite results in increased abundance of Arsenic] co-treated with [manganese chloride results in increased abundance of the compound]] results in increased expression of SFXN4 mRNA (PMID 39836092)
- [[sodium arsenite results in increased abundance of Arsenic] co-treated with [manganese chloride results in increased abundance of the compound]] results in decreased expression of SGK3 mRNA (PMID 39836092)
- [manganese chloride results in increased abundance of the compound] which results in increased expression of SGMS2 mRNA (PMID 39836092)
- [[sodium arsenite results in increased abundance of Arsenic] co-treated with [manganese chloride results in increased abundance of the compound]] results in increased expression of SGMS2 mRNA (PMID 39836092)
- [manganese chloride results in increased abundance of the compound] which results in decreased expression of SGTA mRNA (PMID 39836092)
- [[sodium arsenite results in increased abundance of Arsenic] co-treated with [manganese chloride results in increased abundance of the compound]] results in increased expression of SGTB mRNA (PMID 39836092)
- [[sodium arsenite results in increased abundance of Arsenic] co-treated with [manganese chloride results in increased abundance of the compound]] results in decreased expression of SH3PXD2B mRNA (PMID 39836092)
- [[sodium arsenite results in increased abundance of Arsenic] co-treated with [manganese chloride results in increased abundance of the compound]] results in increased expression of SH3RF1 mRNA (PMID 39836092)
- [manganese chloride results in increased abundance of the compound] which results in decreased expression of SH3RF3 mRNA (PMID 39836092)
- [[sodium arsenite results in increased abundance of Arsenic] co-treated with [manganese chloride results in increased abundance of the compound]] results in decreased expression of SHISAL1 mRNA (PMID 39836092)
- [[sodium arsenite results in increased abundance of Arsenic] co-treated with [manganese chloride results in increased abundance of the compound]] results in decreased expression of SHLD2 mRNA (PMID 39836092)
- [manganese chloride results in increased abundance of the compound] which results in increased expression of SIAE mRNA (PMID 39836092)
- [manganese chloride results in increased abundance of the compound] which results in increased expression of SIGLEC1 mRNA (PMID 39836092)
- [[sodium arsenite results in increased abundance of Arsenic] co-treated with [manganese chloride results in increased abundance of the compound]] results in increased expression of SIGLEC1 mRNA (PMID 39836092)
- [manganese chloride results in increased abundance of the compound] which results in decreased expression of SIK1 mRNA (PMID 39836092)
- [manganese chloride results in increased abundance of the compound] which results in increased expression of SIKE1 mRNA (PMID 39836092)
- [manganese chloride results in increased abundance of the compound] which results in decreased expression of SIPA1L1 mRNA (PMID 39836092)
- [manganese chloride results in increased abundance of the compound] which results in decreased expression of SIPA1L3 mRNA (PMID 39836092)
- [manganese chloride results in increased abundance of the compound] which results in increased expression of SIX4 mRNA (PMID 39836092)
- [[sodium arsenite results in increased abundance of Arsenic] co-treated with [manganese chloride results in increased abundance of the compound]] results in increased expression of SIX4 mRNA (PMID 39836092)
- [manganese chloride results in increased abundance of the compound] which results in increased expression of SKA3 mRNA (PMID 39836092)
- [manganese chloride results in increased abundance of the compound] which results in decreased expression of SLBP mRNA (PMID 39836092)
- [Deferoxamine results in increased expression of SLC11A2 protein] which results in increased uptake of the compound (PMID 23764342)
- the compound inhibits the reaction [SLC11A2 protein results in increased transport of Ferrous Compounds] (PMID 22736759)
- [[sodium arsenite results in increased abundance of Arsenic] co-treated with [manganese chloride results in increased abundance of the compound]] results in decreased expression of SLC12A4 mRNA (PMID 39836092)
- [[sodium arsenite results in increased abundance of Arsenic] co-treated with [manganese chloride results in increased abundance of the compound]] results in decreased expression of SLC12A6 mRNA (PMID 39836092)
- [manganese chloride results in increased abundance of the compound] which results in increased expression of SLC12A8 mRNA (PMID 39836092)
- [[sodium arsenite results in increased abundance of Arsenic] co-treated with [manganese chloride results in increased abundance of the compound]] results in increased expression of SLC16A1 mRNA (PMID 39836092)
- [manganese chloride results in increased abundance of the compound] which results in increased expression of SLC16A14 mRNA (PMID 39836092)
- [[sodium arsenite results in increased abundance of Arsenic] co-treated with [manganese chloride results in increased abundance of the compound]] results in increased expression of SLC16A14 mRNA (PMID 39836092)
- [[sodium arsenite results in increased abundance of Arsenic] co-treated with [manganese chloride results in increased abundance of the compound]] results in increased expression of SLC16A2 mRNA (PMID 39836092)
- [[sodium arsenite results in increased abundance of Arsenic] co-treated with [manganese chloride results in increased abundance of the compound]] results in increased expression of SLC16A9 mRNA (PMID 39836092)
- [manganese chloride results in increased abundance of the compound] which results in increased expression of SLC19A2 mRNA (PMID 39836092)
- [[sodium arsenite results in increased abundance of Arsenic] co-treated with [manganese chloride results in increased abundance of the compound]] results in increased expression of SLC19A2 mRNA (PMID 39836092)
- Acetylcysteine inhibits the reaction [[manganese chloride results in increased abundance of the compound] which results in decreased expression of SLC1A2 mRNA] (PMID 34310962)
- Acetylcysteine inhibits the reaction [[manganese chloride results in increased abundance of the compound] which results in decreased expression of SLC1A2 protein] (PMID 34310962)
- alpha-Tocopherol inhibits the reaction [[manganese chloride results in increased abundance of the compound] which results in decreased expression of SLC1A2 mRNA] (PMID 34310962)
- alpha-Tocopherol inhibits the reaction [[manganese chloride results in increased abundance of the compound] which results in decreased expression of SLC1A2 protein] (PMID 34310962)
- Hesperidin inhibits the reaction [[manganese chloride results in increased abundance of the compound] promotes the reaction [YY1 protein binds to SLC1A2 promoter]] (PMID 34800614)
- Hesperidin inhibits the reaction [[manganese chloride results in increased abundance of the compound] which results in decreased expression of SLC1A2 protein] (PMID 34800614)
- IkK-16 compound inhibits the reaction [[manganese chloride results in increased abundance of the compound] which results in decreased expression of SLC1A2 mRNA] (PMID 34310962)
- IkK-16 compound inhibits the reaction [[manganese chloride results in increased abundance of the compound] which results in decreased expression of SLC1A2 protein] (PMID 34310962)
- [manganese chloride results in increased abundance of the compound] promotes the reaction [YY1 protein binds to SLC1A2 promoter] (PMID 34800614)
- [manganese chloride results in increased abundance of the compound] which results in decreased expression of SLC1A2 mRNA (PMID 34310962, 34800614)
- [manganese chloride results in increased abundance of the compound] which results in decreased expression of SLC1A2 protein (PMID 34310962, 34800614)
- silmitasertib inhibits the reaction [[manganese chloride results in increased abundance of the compound] promotes the reaction [YY1 protein binds to SLC1A2 promoter]] (PMID 34800614)
- silmitasertib inhibits the reaction [[manganese chloride results in increased abundance of the compound] which results in decreased expression of SLC1A2 protein] (PMID 34800614)
- [[sodium arsenite results in increased abundance of Arsenic] co-treated with [manganese chloride results in increased abundance of the compound]] results in increased expression of SLC1A5 mRNA (PMID 39836092)
- [[sodium arsenite results in increased abundance of Arsenic] co-treated with [manganese chloride results in increased abundance of the compound]] results in decreased expression of SLC20A1 mRNA (PMID 39836092)
- [[sodium arsenite results in increased abundance of Arsenic] co-treated with [manganese chloride results in increased abundance of the compound]] results in increased expression of SLC23A2 mRNA (PMID 39836092)
- [[sodium arsenite results in increased abundance of Arsenic] co-treated with [manganese chloride results in increased abundance of the compound]] results in increased expression of SLC25A19 mRNA (PMID 39836092)
- [manganese chloride results in increased abundance of the compound] which results in increased expression of SLC25A22 mRNA (PMID 39836092)
- [[sodium arsenite results in increased abundance of Arsenic] co-treated with [manganese chloride results in increased abundance of the compound]] results in increased expression of SLC25A22 mRNA (PMID 39836092)
- [[sodium arsenite results in increased abundance of Arsenic] co-treated with [manganese chloride results in increased abundance of the compound]] results in increased expression of SLC25A24 mRNA (PMID 39836092)
- [manganese chloride results in increased abundance of the compound] which results in increased expression of SLC25A30 mRNA (PMID 39836092)
- [[sodium arsenite results in increased abundance of Arsenic] co-treated with [manganese chloride results in increased abundance of the compound]] results in increased expression of SLC25A30 mRNA (PMID 39836092)
- [[sodium arsenite results in increased abundance of Arsenic] co-treated with [manganese chloride results in increased abundance of the compound]] results in increased expression of SLC25A32 mRNA (PMID 39836092)
- [manganese chloride results in increased abundance of the compound] which results in increased expression of SLC25A36 mRNA (PMID 39836092)
- [[sodium arsenite results in increased abundance of Arsenic] co-treated with [manganese chloride results in increased abundance of the compound]] results in increased expression of SLC25A4 mRNA (PMID 39836092)
- [[sodium arsenite results in increased abundance of Arsenic] co-treated with [manganese chloride results in increased abundance of the compound]] results in decreased expression of SLC25A40 mRNA (PMID 39836092)
- [[sodium arsenite results in increased abundance of Arsenic] co-treated with [manganese chloride results in increased abundance of the compound]] results in decreased expression of SLC27A2 mRNA (PMID 39836092)
- [manganese chloride results in increased abundance of the compound] which results in increased expression of SLC2A14 mRNA (PMID 39836092)
- [manganese chloride results in increased abundance of the compound] which results in increased expression of SLC2A3 mRNA (PMID 39836092)
- [[sodium arsenite results in increased abundance of Arsenic] co-treated with [manganese chloride results in increased abundance of the compound]] results in increased expression of SLC2A3 mRNA (PMID 39836092)
- [manganese chloride results in increased abundance of the compound] which results in decreased expression of SLC2A6 mRNA (PMID 39836092)
- Edetic Acid inhibits the reaction [SLC30A10 gene mutant form results in increased abundance of the compound] (PMID 22926781)
- SLC30A10 gene mutant form results in increased abundance of the compound (PMID 22926781)
- SLC30A10 gene SNP affects the transport of the compound (PMID 26025379)
- SLC30A10 gene SNP results in decreased abundance of the compound (PMID 26628504)
- SLC30A10 gene SNP results in increased abundance of the compound (PMID 26628504)
- SLC30A10 protein results in increased secretion of the compound (PMID 28860195)
- [[sodium arsenite results in increased abundance of Arsenic] co-treated with [manganese chloride results in increased abundance of the compound]] results in decreased expression of SLC30A4 mRNA (PMID 39836092)
- [[sodium arsenite results in increased abundance of Arsenic] co-treated with [manganese chloride results in increased abundance of the compound]] results in increased expression of SLC30A5 mRNA (PMID 39836092)
- [[sodium arsenite results in increased abundance of Arsenic] co-treated with [manganese chloride results in increased abundance of the compound]] results in increased expression of SLC30A6 mRNA (PMID 39836092)
- [manganese chloride results in increased abundance of the compound] which results in increased expression of SLC30A7 mRNA (PMID 39836092)
- [[sodium arsenite results in increased abundance of Arsenic] co-treated with [manganese chloride results in increased abundance of the compound]] results in increased expression of SLC30A7 mRNA (PMID 39836092)
- [manganese chloride results in increased abundance of the compound] which results in increased expression of SLC33A1 mRNA (PMID 39836092)
- [[sodium arsenite results in increased abundance of Arsenic] co-treated with [manganese chloride results in increased abundance of the compound]] results in increased expression of SLC33A1 mRNA (PMID 39836092)
- [manganese chloride results in increased abundance of the compound] which results in increased expression of SLC35A3 mRNA (PMID 39836092)
- [[sodium arsenite results in increased abundance of Arsenic] co-treated with [manganese chloride results in increased abundance of the compound]] results in increased expression of SLC35D1 mRNA (PMID 39836092)
- [[sodium arsenite results in increased abundance of Arsenic] co-treated with [manganese chloride results in increased abundance of the compound]] results in decreased expression of SLC35E2B mRNA (PMID 39836092)
- [[sodium arsenite results in increased abundance of Arsenic] co-treated with [manganese chloride results in increased abundance of the compound]] results in decreased expression of SLC35E3 mRNA (PMID 39836092)
- [[sodium arsenite results in increased abundance of Arsenic] co-treated with [manganese chloride results in increased abundance of the compound]] results in increased expression of SLC35F2 mRNA (PMID 39836092)
- [manganese chloride results in increased abundance of the compound] which results in increased expression of SLC35F5 mRNA (PMID 39836092)
- [manganese chloride results in increased abundance of the compound] which results in increased expression of SLC37A1 mRNA (PMID 39836092)
- [[sodium arsenite results in increased abundance of Arsenic] co-treated with [manganese chloride results in increased abundance of the compound]] results in decreased expression of SLC37A3 mRNA (PMID 39836092)
- [manganese chloride results in increased abundance of the compound] which results in increased expression of SLC37A4 mRNA (PMID 39836092)
- [[sodium arsenite results in increased abundance of Arsenic] co-treated with [manganese chloride results in increased abundance of the compound]] results in decreased expression of SLC38A2 mRNA (PMID 39836092)
- [manganese chloride results in increased abundance of the compound] which results in decreased expression of SLC38A8 mRNA (PMID 39836092)
- [[sodium arsenite results in increased abundance of Arsenic] co-treated with [manganese chloride results in increased abundance of the compound]] results in decreased expression of SLC38A8 mRNA (PMID 39836092)
- [manganese chloride results in increased abundance of the compound] which results in increased expression of SLC38A9 mRNA (PMID 39836092)
- SLC39A14 protein affects the uptake of the compound (PMID 24576911)
- SLC39A14 protein results in increased import of and results in increased secretion of the compound (PMID 28860195)
- [[sodium arsenite results in increased abundance of Arsenic] co-treated with [manganese chloride results in increased abundance of the compound]] results in increased expression of SLC39A14 mRNA (PMID 39836092)
- [[sodium arsenite results in increased abundance of Arsenic] co-treated with [manganese chloride results in increased abundance of the compound]] results in increased expression of SLC39A6 mRNA (PMID 39836092)
- SLC39A8 gene SNP affects the transport of the compound (PMID 26025379)
- SLC39A8 SNP affects the transport of the compound (PMID 28917719)
- [[sodium arsenite results in increased abundance of Arsenic] co-treated with [manganese chloride results in increased abundance of the compound]] results in increased expression of SLC3A2 mRNA (PMID 39836092)
- Cobalt inhibits the reaction [SLC40A1 protein results in increased export of the compound] (PMID 22178646)
- Iron inhibits the reaction [SLC40A1 protein results in increased export of the compound] (PMID 22178646)
- Nickel inhibits the reaction [SLC40A1 protein results in increased export of the compound] (PMID 22178646)
- SLC40A1 protein results in increased export of the compound (PMID 22178646)
- [[sodium arsenite results in increased abundance of Arsenic] co-treated with [manganese chloride results in increased abundance of the compound]] results in increased expression of SLC41A1 mRNA (PMID 39836092)
- [[sodium arsenite results in increased abundance of Arsenic] co-treated with [manganese chloride results in increased abundance of the compound]] results in increased expression of SLC41A2 mRNA (PMID 39836092)
- [[sodium arsenite results in increased abundance of Arsenic] co-treated with [manganese chloride results in increased abundance of the compound]] results in increased expression of SLC43A2 mRNA (PMID 39836092)
- [manganese chloride results in increased abundance of the compound] which results in increased expression of SLC4A11 mRNA (PMID 39836092)
- [[sodium arsenite results in increased abundance of Arsenic] co-treated with [manganese chloride results in increased abundance of the compound]] results in increased expression of SLC4A11 mRNA (PMID 39836092)
- [[sodium arsenite results in increased abundance of Arsenic] co-treated with [manganese chloride results in increased abundance of the compound]] results in increased expression of SLC50A1 mRNA (PMID 39836092)
- [[sodium arsenite results in increased abundance of Arsenic] co-treated with [manganese chloride results in increased abundance of the compound]] results in decreased expression of SLC52A1 mRNA (PMID 39836092)
- [manganese chloride results in increased abundance of the compound] which results in decreased expression of SLC61A1 mRNA (PMID 39836092)
- [manganese chloride results in increased abundance of the compound] which results in increased expression of SLC66A1 mRNA (PMID 39836092)
- [[sodium arsenite results in increased abundance of Arsenic] co-treated with [manganese chloride results in increased abundance of the compound]] results in increased expression of SLC66A1 mRNA (PMID 39836092)
- [[sodium arsenite results in increased abundance of Arsenic] co-treated with [manganese chloride results in increased abundance of the compound]] results in increased expression of SLC67A2 mRNA (PMID 39836092)
- [[sodium arsenite results in increased abundance of Arsenic] co-treated with [manganese chloride results in increased abundance of the compound]] results in decreased expression of SLC68A1 mRNA (PMID 39836092)
- SLC6A3 gene SNP affects the susceptibility to the compound (PMID 35940320)
- SLC6A3 protein results in increased susceptibility to the compound (PMID 18206288)
- [manganese chloride results in increased abundance of the compound] which results in increased expression of SLC71A2 mRNA (PMID 39836092)
- [[sodium arsenite results in increased abundance of Arsenic] co-treated with [manganese chloride results in increased abundance of the compound]] results in increased expression of SLC7A11 mRNA (PMID 39836092)
- [[sodium arsenite results in increased abundance of Arsenic] co-treated with [manganese chloride results in increased abundance of the compound]] results in increased expression of SLC7A2 mRNA (PMID 39836092)
- [[sodium arsenite results in increased abundance of Arsenic] co-treated with [manganese chloride results in increased abundance of the compound]] results in increased expression of SLC7A5 mRNA (PMID 39836092)
- [manganese chloride results in increased abundance of the compound] which results in decreased expression of SLC8A1 mRNA (PMID 39836092)
- [[sodium arsenite results in increased abundance of Arsenic] co-treated with [manganese chloride results in increased abundance of the compound]] results in decreased expression of SLC8A1 mRNA (PMID 39836092)
- [[sodium arsenite results in increased abundance of Arsenic] co-treated with [manganese chloride results in increased abundance of the compound]] results in increased expression of SLC9A1 mRNA (PMID 39836092)
- [[sodium arsenite results in increased abundance of Arsenic] co-treated with [manganese chloride results in increased abundance of the compound]] results in increased expression of SLC9A7 mRNA (PMID 39836092)
- [[sodium arsenite results in increased abundance of Arsenic] co-treated with [manganese chloride results in increased abundance of the compound]] results in decreased expression of SLC9D1 mRNA (PMID 39836092)
- [[sodium arsenite results in increased abundance of Arsenic] co-treated with [manganese chloride results in increased abundance of the compound]] results in decreased expression of SLCO2A1 mRNA (PMID 39836092)
- [manganese chloride results in increased abundance of the compound] which results in increased expression of SLCO4A1 mRNA (PMID 39836092)
- [[sodium arsenite results in increased abundance of Arsenic] co-treated with [manganese chloride results in increased abundance of the compound]] results in increased expression of SLCO4A1 mRNA (PMID 39836092)
- [[sodium arsenite results in increased abundance of Arsenic] co-treated with [manganese chloride results in increased abundance of the compound]] results in increased expression of SLIRP mRNA (PMID 39836092)
- [[sodium arsenite results in increased abundance of Arsenic] co-treated with [manganese chloride results in increased abundance of the compound]] results in decreased expression of SLIT3 mRNA (PMID 39836092)
- [[sodium arsenite results in increased abundance of Arsenic] co-treated with [manganese chloride results in increased abundance of the compound]] results in decreased expression of SLITRK5 mRNA (PMID 39836092)
- [manganese chloride results in increased abundance of the compound] which results in increased expression of SLX4IP mRNA (PMID 39836092)
- [[sodium arsenite results in increased abundance of Arsenic] co-treated with [manganese chloride results in increased abundance of the compound]] results in decreased expression of SMAD2 mRNA (PMID 39836092)
- [[sodium arsenite results in increased abundance of Arsenic] co-treated with [manganese chloride results in increased abundance of the compound]] results in decreased expression of SMAD3 mRNA (PMID 39836092)
- [manganese chloride results in increased abundance of the compound] which results in decreased expression of SMAD4 mRNA (PMID 39836092)

Compound: Manganese (MeSH D008345)
